Curated chemical-gene interactions, Comparative Toxicogenomics Database
Organism: Homo sapiens

Interactions in context:
- the compound binds to and results in decreased activity of AKR1C1 protein (PMID 16962702)

Compound: 3,7-dihydroxyflavone (MeSH C422925)
